Mfge8: innate immunity interactions
Curated in InnateDB. Organism: Mus musculus.

Complex of 291 interactors (physical association; G3bp1 rna, Mug1 rna, Sepsecs rna, Kif24 rna, Rtn3 rna, Tmem210 rna, Bpifb5 rna, Bcas1 rna, Mamld1 rna, 4933411K16Rik rna, Mfge8 rna, Tead3 rna, Cope rna, P4htm rna, Dnttip1 rna, Rab11fip2 rna, Dnajc10 rna, Src rna, Fbxo28 rna, Fstl4 rna, Mrpl15 rna, Zc3h10 rna, Mob3b rna, Mt4 rna, Bdkrb1 rna, Hmox1 rna, 6030452D12Rik rna, Ubr3 rna, Ikbke rna, Ctnna1 rna, Dcaf7 rna, Kndc1 rna, Camk1g rna, Dcaf5 rna, Hira rna, Ranbp2 rna, Kpnb1 rna, Mink1 rna, BC025446 rna, 1700019G17Rik rna, Ddx17 rna, Taar9 rna, Pgf rna, Mapk8ip2 rna, Rps2 rna, Slc25a4 rna, Chid1 rna, Slc25a1 rna, Pycrl rna, Tmprss3 rna, Gm6460 rna, Draxin rna, Tnxb rna, Fus rna, Rangap1 rna, Stk17b rna, Gtpbp6 rna, Fgfr4 rna, Miox rna, 2310061C15Rik rna, Tnrc6c rna, Nlrc5 rna, Epn1 rna, Dlst rna, Neu1 rna, Asb13 rna, Rere rna, Luc7l2 rna, Srsf1 rna, Ccnc rna, Ebf4 rna, Chd4 rna, Mknk2 rna, Hadh rna, Scarf2 rna, 2310036O22Rik rna, Acsf2 rna, Cxcr4 rna, Ddi2 rna, Mtch2 rna, Zfp692 rna, Ifngr2 rna, March6 rna, Rundc3a rna, Snhg3 rna, Kpna2 rna, Sox15 rna, BC005537 rna, Hdac10 rna, Pcsk7 rna, Npm3 rna, Pfkl rna, Gabarap rna, Serpina10 rna, Ddx51 rna, Sdk2 rna, Csnk1g2 rna, Pi4ka rna, Rnf115 rna, Sumo3 rna, Gnpat rna, Masp2 rna, Tbrg4 rna, Vamp2 rna, Sdf2l1 rna, Alg9 rna, Cth rna, Parvg rna, Tssk5 rna, Sh3rf1 rna, Zranb2 rna, Sec24c rna, Recql5 rna, Psmd6 rna, Parl rna, Rsl24d1 rna, Rnf5 rna, Mdn1 rna, Rab4b rna, Rexo1 rna, Thumpd3 rna, Atp13a2 rna, Pou2af1 rna, Timm23 rna, Chd3 rna, Tmbim6 rna, Ifrd2 rna, Srsf5 rna, Gnas rna, Smg5 rna, Hnrnpab rna, Mal rna, Pex19 rna, Srpr rna, Rnf4 rna, Olfr1163 rna, Traf2 rna, Bap1 rna, Aspa rna, Shisa5 rna, Acaca rna, Ddx50 rna, Olfr684 rna, Rbx1 rna, Coq6 rna, Dtnb rna, Eif4g1 rna, Morc2a rna, Opn5 rna, Anapc2 rna, Lrrc33 rna, Rabggtb rna, Pdia6 rna, Tcf3 rna, Glt8d1 rna, Wdr61 rna, Inhbb rna, Adnp2 rna, Ilf3 rna, Ubp1 rna, Ranbp3 rna, R3hdm1 rna, Mcm7 rna, Xrn2 rna, Hiat1 rna, Mcm4 rna, Pa2g4 rna, P2rx4 rna, Dand5 rna, Slc29a1 rna, Elovl1 rna, Ccna2 rna, Rbm38 rna, Dtymk rna, Appbp2 rna, ORF61 rna, Mef2d rna, Mkrn1 rna, Tkt rna, Ddx49 rna, Dgkz rna, Amy1 rna, Nat10 rna, Ankzf1 rna, Cabin1 rna, Ptp4a2 rna, Lactb2 rna, Pml rna, Imp3 rna, Polr2d rna, Bst2 rna, Emd rna, 2010204K13Rik rna, D4Wsu53e rna, Lrrc71 rna, Rcl1 rna, Arhgap23 rna, Ahcy rna, Bhlhe40 rna, Cyb5r1 rna, Bag3 rna, Ivns1abp rna, Lphn1 rna, Ak2 rna, Spcs3 rna, Tug1 rna, Nedd8 rna, B4galt1 rna, Pitpnm2 rna, 2410001C21Rik rna, Actc1 rna, Rasal1 rna, Rnf123 rna, TDPOZ1 rna, 1300001I01Rik rna, Xrcc6bp1 rna, Rer1 rna, Cyb5b rna, Pcnp rna, Stmn1 rna, Nup62 rna, Gna11 rna, Ncapd2 rna, Dpp7 rna, Vipas39 rna, Arfgap1 rna, Cd72 rna, Mll2 rna, Klhdc2 rna, Mll3 rna, Rmnd1 rna, 2810008D09Rik rna, Wdr77 rna, Slc35c2 rna, Tlk2 rna, Pdcd6 rna, Irf3 rna, Rgl2 rna, Rrnad1 rna, Clk1 rna, BC005624 rna, Zcchc17 rna, Fermt3 rna, Dync1li1 rna, Ing4 rna, Ace rna, Mettl22 rna, Tef rna, Dnaja3 rna, Pafah1b3 rna, Pdcd11 rna, Atp2a1 rna, Sall1 rna, Ctsa rna, Atg4d rna, Rbm6 rna, Slc25a12 rna, Psmb7 rna, Dctn2 rna, Ino80 rna, Chtop rna, Fbxl3 rna, Bmi1 rna, Csnk1d rna, Arl1 rna, Clcn4-2 rna, Tuba3a rna, Oxct1 rna, Trim25 rna, Tbc1d23 rna, Pnp rna, Mbtd1 rna, Trim11 rna, Akt3 rna, Kif1c rna, Prpsap1 rna, Smap2 rna, Larp1 rna, Olfr456 rna, Supt4h1 rna, Spata2 rna, Uhrf1bp1l rna, Sae1 rna). rna immunoprecipitation, B cell, spleen, PMID 23553835
Ddx58 interacts with Mfge8 (physical association; Mfge8 rna). rna immunoprecipitation, B cell, spleen, PMID 23553835
Jun interacts with Mfge8 (physical association; Mfge8 dna). chromatin immunoprecipitation assay, macrophage, ascites, PMID 25711369
Sp1 interacts with Mfge8 (physical association; Mfge8 dna). chromatin immunoprecipitation assay, macrophage, ascites, PMID 25711369